Bucladesine
Mus musculus, Comparative Toxicogenomics Database, MeSH D003994

Bucladesine results in increased expression of mRNA:
- Cyp11a1, Pf4 (PMID 21979172)
- Lipe, Plin1 (PMID 23362264)
- Pck1, Ppargc1a (PMID 24428821)
- Cldn5 (PMID 20711499)
- Cyp1b1 (PMID 11559018)
- Cyp2a5 (PMID 11162586)
- G6pc1 (PMID 22859313)
- Jun (PMID 19698295)
- Scarb1 (PMID 23045399)
- Star (PMID 10964798)

Bucladesine results in increased expression of protein:
- G6pc1, Ppargc1a (PMID 26064446)
- Cebpb (PMID 19282384)
- Jun (PMID 18755854)
- Nr4a1 (PMID 18787026)
- Pparg (PMID 19698295)
- Star (PMID 11213355)

Bucladesine results in decreased expression of mRNA:
- Mir125a, Mir145a, Mir455 (PMID 23045399)
- Cxcl12 (PMID 20711499)
- Lep (PMID 9002984)
- Nr0b1 (PMID 18787026)

Bucladesine results in decreased expression of protein:
- Cd69, Il2ra (PMID 25433234)
- Fcer2a (PMID 1328389)
- Nr0b1 (PMID 18787026)

Bucladesine results in increased phosphorylation of protein:
- Mapk1, Mapk3 (PMID 22875961)
- Creb1 (PMID 19282384)
- Sik3 (PMID 38164184)

Bucladesine results in increased activity of protein:
- Ahr (PMID 15972329)
- Lipe (PMID 23362264)

Bucladesine affects the localization of protein:
- Ahr (PMID 15972329)

Bucladesine results in increased stability of protein:
- Calr (PMID 9473613)

Bucladesine results in decreased activity of protein:
- Odc1 (PMID 6284819)

Bucladesine results in increased activity of promoter:
- Pmp22 (PMID 15034573)

Interactions in context:
- [Bucladesine co-treated with APOA1 protein] results in increased expression of ABCA1 mRNA (PMID 20083572)
- [Bucladesine co-treated with APOA1 protein] results in increased expression of ABCA1 protein (PMID 23227865)
- [Bucladesine co-treated with LIPE protein] results in increased expression of ABCA1 protein (PMID 23362264)
- Oligomycins inhibits the reaction [[Bucladesine co-treated with APOA1 protein] results in increased expression of ABCA1 protein] (PMID 23227865)
- STAR protein promotes the reaction [[Bucladesine co-treated with APOA1 protein] results in increased expression of ABCA1 mRNA] (PMID 20083572)
- Bucladesine affects the reaction [Tetrachlorodibenzodioxin results in increased activity of AHR protein] (PMID 15972329)
- Bucladesine inhibits the reaction [Tetrachlorodibenzodioxin results in increased expression of AHRR mRNA] (PMID 21979172)
- [NFE2L2 gene mutant form results in increased susceptibility to Bucladesine] which results in increased expression of ALAS1 mRNA (PMID 22859313)
- 27-hydroxycholesterol promotes the reaction [[Bucladesine co-treated with APOA1 protein] results in increased secretion of Cholesterol] (PMID 20083572)
- 27-hydroxycholesterol promotes the reaction [STAR protein promotes the reaction [[Bucladesine co-treated with APOA1 protein] results in increased secretion of Cholesterol]] (PMID 20083572)
- [Bucladesine co-treated with APOA1 protein] results in increased secretion of Cholesterol (PMID 20083572)
- Probucol inhibits the reaction [[Bucladesine co-treated with APOA1 protein] results in increased secretion of Cholesterol] (PMID 20083572)
- Probucol inhibits the reaction [STAR protein promotes the reaction [[Bucladesine co-treated with APOA1 protein] results in increased secretion of Cholesterol]] (PMID 20083572)
- STAR protein promotes the reaction [[Bucladesine co-treated with APOA1 protein] results in increased secretion of Cholesterol] (PMID 20083572)
- T0901317 promotes the reaction [[Bucladesine co-treated with APOA1 protein] results in increased secretion of Cholesterol] (PMID 20083572)
- Tetradecanoylphorbol Acetate promotes the reaction [Bucladesine results in increased expression of CEBPB protein] (PMID 19282384)
- [Bucladesine co-treated with Tretinoin] results in increased activity of CHAT protein (PMID 16724269)
- [Tretinoin co-treated with Bucladesine] results in increased activity of CHAT protein (PMID 29665406)
- bisindolylmaleimide I inhibits the reaction [Bucladesine promotes the reaction [CREB1 protein modified form binds to STAR promoter]] (PMID 19282384)
- Bucladesine promotes the reaction [CREB1 protein modified form binds to STAR promoter] (PMID 18787026, 19282384)
- [Bucladesine promotes the reaction [CREB1 protein modified form binds to STAR promoter]] promotes the reaction [CREBBP protein binds to STAR promoter] (PMID 19282384)
- CREB1 protein promotes the reaction [Tetradecanoylphorbol Acetate promotes the reaction [Bucladesine results in increased expression of STAR mRNA]] (PMID 19282384)
- CREBBP protein promotes the reaction [CREB1 protein promotes the reaction [Tetradecanoylphorbol Acetate promotes the reaction [Bucladesine results in increased expression of STAR mRNA]]] (PMID 19282384)
- N-(2-(4-bromocinnamylamino)ethyl)-5-isoquinolinesulfonamide inhibits the reaction [Bucladesine promotes the reaction [CREB1 protein modified form binds to STAR promoter]] (PMID 19282384)
- Tetradecanoylphorbol Acetate promotes the reaction [Bucladesine promotes the reaction [CREB1 protein modified form binds to STAR promoter]] (PMID 19282384)
- Tetradecanoylphorbol Acetate promotes the reaction [Bucladesine results in increased phosphorylation of CREB1 protein] (PMID 19282384)
- Bucladesine affects the reaction [Benzo(a)pyrene results in increased expression of CYP1A1 mRNA] (PMID 1849469)
- Bucladesine affects the reaction [Benzo(a)pyrene results in increased expression of CYP1A2 mRNA] (PMID 1849469)
- NFE2L2 gene mutant form promotes the reaction [Bucladesine results in increased expression of CYP2A5 mRNA] (PMID 22859313)
- [bisphenol A co-treated with Bucladesine] results in increased methylation of FKBP5 intron (PMID 26427651)
- bisphenol A promotes the reaction [[Fulvestrant co-treated with Bucladesine] results in increased methylation of FKBP5 intron] (PMID 26427651)
- [Bucladesine co-treated with bisphenol A] results in decreased expression of FKBP5 mRNA (PMID 26427651)
- [Bucladesine co-treated with bisphenol A] results in decreased expression of FKBP5 protein (PMID 26427651)
- [Bucladesine co-treated with Dexamethasone] results in increased expression of FKBP5 mRNA (PMID 26427651)
- [Bucladesine co-treated with Fulvestrant] results in decreased expression of FKBP5 mRNA (PMID 26427651)
- [Bucladesine co-treated with Fulvestrant] results in decreased expression of FKBP5 protein (PMID 26427651)
- Dexamethasone inhibits the reaction [[Bucladesine co-treated with bisphenol A] results in decreased expression of FKBP5 mRNA] (PMID 26427651)
- Estradiol inhibits the reaction [[Bucladesine co-treated with Fulvestrant] results in decreased expression of FKBP5 mRNA] (PMID 26427651)
- [Fulvestrant co-treated with Bucladesine] results in increased methylation of FKBP5 intron (PMID 26427651)
- Bucladesine results in increased expression of and results in increased phosphorylation of FOS protein (PMID 19282384)
- Tetradecanoylphorbol Acetate promotes the reaction [Bucladesine results in increased expression of and results in increased phosphorylation of FOS protein] (PMID 19282384)
- IL22 protein inhibits the reaction [Bucladesine results in increased expression of G6PC1 protein] (PMID 26064446)
- NFE2L2 gene mutant form promotes the reaction [Bucladesine results in increased expression of G6PC1 mRNA] (PMID 22859313)
- STAT3 gene mutant form affects the reaction [IL22 protein inhibits the reaction [Bucladesine results in increased expression of G6PC1 protein]] (PMID 26064446)
- Bucladesine promotes the reaction [Bezafibrate results in increased expression of GPD1 mRNA] (PMID 1976021)
- Bucladesine promotes the reaction [Zymosan results in increased expression of IL10 protein] (PMID 11301049)
- dorsomorphin affects the reaction [IL22 protein inhibits the reaction [Bucladesine results in increased abundance of Glucose]] (PMID 26064446)
- IL22 protein inhibits the reaction [Bucladesine results in increased abundance of Glucose] (PMID 26064446)
- IL22 protein inhibits the reaction [Bucladesine results in increased expression of PPARGC1A protein] (PMID 26064446)
- [Bucladesine co-treated with ciglitazone] results in increased expression of and results in increased phosphorylation of JUN protein (PMID 19698295)
- Bucladesine promotes the reaction [ciglitazone results in increased expression of JUN mRNA] (PMID 19698295)
- Bucladesine results in increased expression of and results in increased phosphorylation of JUN protein (PMID 19282384)
- [ciglitazone co-treated with Bucladesine] promotes the reaction [JUN protein results in increased expression of STAR mRNA] (PMID 19698295)
- ciglitazone promotes the reaction [Bucladesine results in increased expression of JUN mRNA] (PMID 19698295)
- GFX 109203x inhibits the reaction [Tetradecanoylphorbol Acetate promotes the reaction [Bucladesine results in increased expression of JUN protein]] (PMID 18755854)
- N-(2-(4-bromocinnamylamino)ethyl)-5-isoquinolinesulfonamide inhibits the reaction [Tetradecanoylphorbol Acetate promotes the reaction [Bucladesine results in increased expression of JUN protein]] (PMID 18755854)
- Tetradecanoylphorbol Acetate promotes the reaction [Bucladesine results in increased expression of and results in increased phosphorylation of JUN protein] (PMID 19282384)
- Tetradecanoylphorbol Acetate promotes the reaction [Bucladesine results in increased expression of JUN protein] (PMID 18755854)
- [Bucladesine co-treated with LIPE protein] results in increased expression of and results in increased phosphorylation of STAR protein (PMID 23362264)
- Bucladesine results in increased expression of and results in increased phosphorylation of LIPE protein (PMID 23362264)
- CAY 10499 inhibits the reaction [Bucladesine results in increased activity of and results in increased phosphorylation of LIPE protein] (PMID 23362264)
- LIPE protein affects the reaction [Bucladesine results in increased expression of and results in increased phosphorylation of STAR protein] (PMID 23362264)
- LIPE protein affects the reaction [Bucladesine results in increased expression of PLIN1 mRNA] (PMID 23362264)
- LIPE protein affects the reaction [Bucladesine results in increased expression of SCARB1 mRNA] (PMID 23362264)
- LIPE protein affects the reaction [Bucladesine results in increased expression of STAR mRNA] (PMID 23362264)
- N-(2-(4-bromocinnamylamino)ethyl)-5-isoquinolinesulfonamide affects the reaction [Bucladesine results in increased expression of and results in increased phosphorylation of LIPE protein] (PMID 23362264)
- N-(2-(4-bromocinnamylamino)ethyl)-5-isoquinolinesulfonamide inhibits the reaction [Bucladesine results in increased expression of LIPE mRNA] (PMID 23362264)
- NR1H2 protein affects the reaction [Bucladesine results in increased phosphorylation of LIPE protein] (PMID 23362264)
- NR1H2 protein affects the reaction [CAY 10499 inhibits the reaction [Bucladesine results in increased phosphorylation of LIPE protein]] (PMID 23362264)
- NR1H3 protein affects the reaction [Bucladesine results in increased phosphorylation of LIPE protein] (PMID 23362264)
- NR1H3 protein affects the reaction [CAY 10499 inhibits the reaction [Bucladesine results in increased phosphorylation of LIPE protein]] (PMID 23362264)
- 2-(2-amino-3-methoxyphenyl)-4H-1-benzopyran-4-one inhibits the reaction [Bucladesine results in increased phosphorylation of MAPK1 protein] (PMID 22875961)
- Bucladesine results in increased phosphorylation of and results in increased activity of MAPK1 protein (PMID 19282384)
- U 0126 inhibits the reaction [Tetradecanoylphorbol Acetate promotes the reaction [Bucladesine results in increased phosphorylation of and results in increased activity of MAPK1 protein]] (PMID 19282384)
- 2-(2-amino-3-methoxyphenyl)-4H-1-benzopyran-4-one inhibits the reaction [Bucladesine results in increased phosphorylation of MAPK3 protein] (PMID 22875961)
- Bucladesine results in increased phosphorylation of and results in increased activity of MAPK3 protein (PMID 19282384)
- U 0126 inhibits the reaction [Tetradecanoylphorbol Acetate promotes the reaction [Bucladesine results in increased phosphorylation of and results in increased activity of MAPK3 protein]] (PMID 19282384)
- NFE2L2 gene mutant form results in increased susceptibility to Bucladesine (PMID 22859313)
- Cycloheximide inhibits the reaction [Bucladesine results in decreased expression of NR0B1 mRNA] (PMID 18787026)
- Dactinomycin inhibits the reaction [Bucladesine results in decreased expression of NR0B1 mRNA] (PMID 18787026)
- N-(2-(4-bromocinnamylamino)ethyl)-5-isoquinolinesulfonamide inhibits the reaction [Bucladesine results in decreased expression of NR0B1 protein] (PMID 18787026)
- NR0B1 protein inhibits the reaction [Bucladesine results in increased expression of NR4A1 protein] (PMID 18787026)
- NR0B1 protein inhibits the reaction [[Bucladesine results in increased expression of STAR protein] which results in increased abundance of Progesterone] (PMID 18787026)
- NR0B1 protein inhibits the reaction [NR4A1 protein promotes the reaction [Bucladesine results in increased expression of STAR mRNA]] (PMID 18787026)
- NR0B1 protein inhibits the reaction [NR5A1 protein promotes the reaction [Bucladesine results in increased expression of STAR mRNA]] (PMID 18787026)
- NR1H2 protein affects the reaction [CAY 10499 inhibits the reaction [Bucladesine results in increased expression of and results in increased phosphorylation of STAR protein]] (PMID 23362264)
- NR1H3 protein affects the reaction [CAY 10499 inhibits the reaction [Bucladesine results in increased expression of and results in increased phosphorylation of STAR protein]] (PMID 23362264)
- NR4A1 protein promotes the reaction [Bucladesine results in increased expression of STAR mRNA] (PMID 18787026)
- NR4A1 protein promotes the reaction [Tetradecanoylphorbol Acetate promotes the reaction [Bucladesine results in increased expression of STAR mRNA]] (PMID 19282384)
- Tetradecanoylphorbol Acetate promotes the reaction [Bucladesine results in increased expression of NR4A1 protein] (PMID 19282384)
- NR5A1 protein promotes the reaction [Bucladesine results in increased expression of STAR mRNA] (PMID 18787026)
- 4-(3-Butoxy-4-methoxybenzyl)-2-imidazolidinone promotes the reaction [Bucladesine results in decreased activity of ODC1 protein] (PMID 6284819)
- Metformin inhibits the reaction [Bucladesine results in increased expression of PCK1 mRNA] (PMID 24428821)
- [Bucladesine co-treated with Tetrachlorodibenzodioxin] results in increased expression of PF4 mRNA (PMID 21979172)
- Ascorbic Acid inhibits the reaction [Bucladesine results in increased activity of PMP22 promoter] (PMID 15034573)
- [ciglitazone co-treated with Bucladesine] affects the expression of PPARG mRNA (PMID 19698295)
- [ciglitazone co-treated with Bucladesine] results in increased expression of PPARG protein (PMID 19698295)
- Metformin inhibits the reaction [Bucladesine results in increased expression of PPARGC1A mRNA] (PMID 24428821)
- Bucladesine promotes the reaction [Lipopolysaccharides results in increased expression of PTGS2 protein] (PMID 24003391)
- yakuchinone-A inhibits the reaction [Bucladesine results in increased phosphorylation of SIK3 protein] (PMID 38164184)
- alpha-hexachlorocyclohexane inhibits the reaction [Bucladesine results in increased expression of STAR mRNA] (PMID 10993823)
- alpha-hexachlorocyclohexane inhibits the reaction [Bucladesine results in increased expression of STAR protein] (PMID 10993823)
- bisindolylmaleimide I inhibits the reaction [Tetradecanoylphorbol Acetate promotes the reaction [Bucladesine results in increased expression of STAR mRNA]] (PMID 19282384)
- bisindolylmaleimide I inhibits the reaction [Tetradecanoylphorbol Acetate promotes the reaction [Bucladesine results in increased expression of STAR protein]] (PMID 19282384)
- [Bucladesine co-treated with ciglitazone] results in increased expression of STAR mRNA (PMID 19698295)
- [Bucladesine co-treated with ciglitazone] results in increased phosphorylation of STAR protein (PMID 19698295)
- Bucladesine promotes the reaction [ciglitazone results in increased expression of STAR mRNA] (PMID 19698295)
- Bucladesine promotes the reaction [ciglitazone results in increased expression of STAR protein] (PMID 19698295)
- Bucladesine promotes the reaction [LG 100268 promotes the reaction [T0901317 results in increased expression of STAR mRNA]] (PMID 23362264)
- Bucladesine promotes the reaction [LG 100268 promotes the reaction [[T0901317 results in increased expression of STAR mRNA] which results in increased abundance of Progesterone]] (PMID 23362264)
- Bucladesine promotes the reaction [LG 100268 promotes the reaction [[T0901317 results in increased expression of STAR protein] which results in increased abundance of Progesterone]] (PMID 23362264)
- Bucladesine promotes the reaction [T0901317 promotes the reaction [LG 100268 results in increased expression of STAR mRNA]] (PMID 23362264)
- Bucladesine promotes the reaction [T0901317 promotes the reaction [[LG 100268 results in increased expression of STAR mRNA] which results in increased abundance of Progesterone]] (PMID 23362264)
- Bucladesine promotes the reaction [T0901317 promotes the reaction [[LG 100268 results in increased expression of STAR protein] which results in increased abundance of Progesterone]] (PMID 23362264)
- Bucladesine results in increased expression of and results in increased phosphorylation of STAR mRNA (PMID 21047949)
- Bucladesine results in increased expression of and results in increased phosphorylation of STAR protein (PMID 18755854, 18787026, 19282384)
- [Bucladesine results in increased expression of and results in increased phosphorylation of STAR protein] which results in increased abundance of Progesterone (PMID 19282384)
- [Bucladesine results in increased expression of STAR protein] which results in increased abundance of Progesterone (PMID 18787026, 19282384)
- CAY 10499 inhibits the reaction [Bucladesine results in increased expression of and results in increased phosphorylation of STAR protein] (PMID 23362264)
- ciglitazone promotes the reaction [Bucladesine results in increased expression of STAR mRNA] (PMID 19698295)
- ciglitazone promotes the reaction [Bucladesine results in increased expression of STAR protein] (PMID 19698295)
- delta-hexachlorocyclohexane inhibits the reaction [Bucladesine results in increased expression of STAR mRNA] (PMID 10993823)
- delta-hexachlorocyclohexane inhibits the reaction [Bucladesine results in increased expression of STAR protein] (PMID 10993823)
- GFX 109203x inhibits the reaction [Tetradecanoylphorbol Acetate promotes the reaction [Bucladesine results in increased expression of and results in increased phosphorylation of STAR protein]] (PMID 18755854)
- Hexachlorocyclohexane inhibits the reaction [Bucladesine results in increased expression of STAR mRNA] (PMID 10993823)
- Hexachlorocyclohexane inhibits the reaction [Bucladesine results in increased expression of STAR protein] (PMID 10993823)
- lead acetate inhibits the reaction [Bucladesine results in increased expression of STAR protein] (PMID 11213355)
- N-(2-(4-bromocinnamylamino)ethyl)-5-isoquinolinesulfonamide inhibits the reaction [Bucladesine results in increased expression of and results in increased phosphorylation of STAR protein] (PMID 18787026, 23362264)
- N-(2-(4-bromocinnamylamino)ethyl)-5-isoquinolinesulfonamide inhibits the reaction [Bucladesine results in increased expression of STAR mRNA] (PMID 23362264)
- N-(2-(4-bromocinnamylamino)ethyl)-5-isoquinolinesulfonamide inhibits the reaction [Tetradecanoylphorbol Acetate promotes the reaction [Bucladesine results in increased expression of and results in increased phosphorylation of STAR protein]] (PMID 18755854)
- [T0901317 co-treated with LG 100268] promotes the reaction [Bucladesine results in increased phosphorylation of STAR protein] (PMID 23362264)
- [[T0901317 co-treated with LG 100268] promotes the reaction [Bucladesine results in increased phosphorylation of STAR protein]] which results in increased abundance of Progesterone (PMID 23362264)
- Tetradecanoylphorbol Acetate promotes the reaction [Bucladesine results in increased expression of and results in increased phosphorylation of STAR mRNA] (PMID 21047949)
- Tetradecanoylphorbol Acetate promotes the reaction [Bucladesine results in increased expression of and results in increased phosphorylation of STAR protein] (PMID 18755854, 19282384, 21047949)
- Tetradecanoylphorbol Acetate promotes the reaction [[Bucladesine results in increased expression of and results in increased phosphorylation of STAR protein] which results in increased abundance of Progesterone] (PMID 19282384)
- Tetradecanoylphorbol Acetate promotes the reaction [Bucladesine results in increased expression of STAR mRNA] (PMID 19282384)
- Tetradecanoylphorbol Acetate promotes the reaction [Bucladesine results in increased expression of STAR protein] (PMID 19282384)
- Tetradecanoylphorbol Acetate promotes the reaction [Bucladesine results in increased phosphorylation of STAR protein] (PMID 19282384)
- U 0126 inhibits the reaction [Bucladesine results in increased phosphorylation of STAR protein] (PMID 19282384)
- U 0126 inhibits the reaction [Tetradecanoylphorbol Acetate promotes the reaction [Bucladesine results in increased phosphorylation of STAR protein]] (PMID 19282384)
- [O,O-diethyl O-3,5,6-trichloro-2-pyridyl phosphate co-treated with Bucladesine] results in increased activity of TGM2 protein (PMID 32749514)
- [phenylsaligenin cyclic phosphate co-treated with Bucladesine] results in increased activity of TGM2 protein (PMID 32749514)
- Bucladesine inhibits the reaction [Zymosan results in increased expression of TNF protein] (PMID 11301049)

Effects on cell and tissue processes:
- [Tretinoin co-treated with Bucladesine] results in increased acetylcholine biosynthetic process, in Neurons, Cell Line, Tumor (PMID 29665406)
- Bucladesine promotes the reaction [Cycloheximide results in increased apoptotic process], in Myeloid Cells, Cell Line, Tumor (PMID 7517174)
- Dexamethasone inhibits the reaction [Bucladesine promotes the reaction [Cycloheximide results in increased apoptotic process]], in Myeloid Cells, Cell Line, Tumor (PMID 7517174)
- Bucladesine results in increased cell differentiation, in Hippocampus, Cell Line (PMID 26427651)
- Bucladesine results in decreased cell population proliferation, in Spleen, Cells (PMID 10524228)
- Bucladesine results in increased glycogen catabolic process, in Hepatocytes, Cells, Cultured (PMID 8690080)
- Fructose inhibits the reaction [Bucladesine results in increased glycogen catabolic process], in Hepatocytes, Cells, Cultured (PMID 8690080)
- Bucladesine results in increased lipid biosynthetic process, in Exocrine Glands, Cells, Cultured (PMID 6162901)
- Bucladesine results in decreased lymphocyte activation, in B-Lymphocytes (PMID 1328389)
- Bucladesine results in increased negative regulation of CD4-positive, alpha-beta T cell proliferation, in CD4-Positive T-Lymphocytes (PMID 25433234)
- [Tretinoin co-treated with Bucladesine] results in increased neuroblast differentiation, in Neurons, Cell Line, Tumor (PMID 29665406)
- Bucladesine inhibits the reaction [IL4 results in increased positive regulation of cell size], in B-Lymphocytes (PMID 1328389)
- Bucladesine inhibits the reaction [[Lipopolysaccharides co-treated with IL4] results in increased positive regulation of cell size], in B-Lymphocytes (PMID 1328389)
- Bucladesine inhibits the reaction [Lipopolysaccharides results in increased positive regulation of cell size], in B-Lymphocytes (PMID 1328389)
- [Bucladesine results in increased positive regulation of melanin biosynthetic process] which results in increased abundance of Melanins, in Cell Line, Tumor (PMID 38164184)
- yakuchinone-A inhibits the reaction [[Bucladesine results in increased positive regulation of melanin biosynthetic process] which results in increased abundance of Melanins], in Cell Line, Tumor (PMID 38164184)
- Bucladesine results in increased progesterone secretion, in Leydig Cells, Cell Line (PMID 34627990)
- mono-(2-ethylhexyl)phthalate inhibits the reaction [Bucladesine results in increased progesterone secretion], in Leydig Cells, Cell Line (PMID 34627990)
- Bucladesine results in decreased regulation of cell size, in Macrophages, Cell Line (PMID 6270161)
- Atrazine inhibits the reaction [Bucladesine results in increased testosterone secretion], in Leydig Cells, Cells, Cultured (PMID 33766575)
- Bucladesine results in increased testosterone secretion, in Leydig Cells, Cells, Cultured (PMID 33766575)
